Pyrimidine Catabolism in Homo sapiens
Subsystem of Bordbar2011_TissueSpecific-Hepatocyte_MetabolicNetwork (BioModels MODEL1111070001), a genome-scale metabolic model of Homo sapiens. It holds 8 reactions and 10 genes.

1. dCMP deaminase (DCMPDA2ir)
   dCMP + H+ + H2O → dUMP + Ammonium  (cytoplasm)
   Genes: NM_001921.2 or NM_001012732.1

2. 5'-nucleotidase (dUMP) (NTD1), EC 3.1.3.5, 3.1.3.89
   dUMP + H2O → Deoxyuridine + Phosphate  (cytoplasm)
   Genes: NM_014595.1

3. 5'-nucleotidase (UMP) (NTD2), EC 3.1.3.5
   H2O + UMP → Phosphate + Uridine  (cytoplasm)
   Genes: NM_016489.11 or NM_001002009.1 or NM_001002010.1

4. 5'-nucleotidase (dCMP) (NTD3), EC 3.1.3.5, 3.1.3.89
   dCMP + H2O → Deoxycytidine + Phosphate  (cytoplasm)
   Genes: NM_014595.1 or NM_001002006.1 or NM_033253.2

5. deoxycytidine deaminase (DCYTD), EC 3.5.4.5
   Deoxycytidine + H+ + H2O → Deoxyuridine + Ammonium  (cytoplasm)
   Genes: NM_020661.1 or NM_001785.2

6. 5'-nucleotidase (CMP) (NTD4), EC 3.1.3.5, 3.1.3.91
   CMP + H2O → Cytidine + Phosphate  (cytoplasm)
   Genes: NM_016489.11 or NM_001002009.1 or NM_001002010.1

7. cytidine deaminase (CYTD), EC 3.5.4.5
   Cytidine + H+ + H2O → Ammonium + Uridine  (cytoplasm)
   Genes: NM_020661.1 or NM_001785.2

8. 5'-nucleotidase (dTMP) (NTD5), EC 3.1.3.35, 3.1.3.5, 3.1.3.89
   dTMP + H2O → Phosphate + Thymidine  (cytoplasm)
   Genes: NM_014595.1